Pyrrolizidine Alkaloids
Mus musculus, Comparative Toxicogenomics Database, MeSH D011763

Pyrrolizidine Alkaloids results in increased activity of protein:
- Casp3, Casp9 (PMID 24641316)

Pyrrolizidine Alkaloids results in decreased expression of protein:
- Bcl2l1 (PMID 24641316)

Interactions in context:
- senecionine promotes the reaction [Pyrrolizidine Alkaloids binds to THBS1 protein] (PMID 35357534)

Effects on cell and tissue processes:
- Pyrrolizidine Alkaloids results in increased apoptotic DNA fragmentation, in Hepatocytes, Cells, Cultured (PMID 24641316)
- Leu-Ser-Lys-Leu peptide inhibits the reaction [[senecionine results in increased post-translational protein modification] which results in increased abundance of Pyrrolizidine Alkaloids], in Serum (PMID 35357534)
- [senecionine results in increased post-translational protein modification] which results in increased abundance of Pyrrolizidine Alkaloids, in Serum (PMID 35357534)
